Pathway figure: Analyses of the arginine metabolism pathway for the purpose of explaining the DEPs in the arginine biosynthesis process
Paper: iTRAQ-based quantitative analysis reveals proteomic changes in Chinese cabbage (Brassica rapa L.) in response to Plasmodiophora brassicae infection. Mei Lan, et al. Sci Rep. 2019;9:12058. PMC6700187, F8
